Cisapride
Pan troglodytes, Comparative Toxicogenomics Database, MeSH D020117

Interactions in context:
- Cisapride inhibits the reaction [CYP3A4 protein results in increased oxidation of 7-benzyloxy-4-trifluoromethylcoumarin] (PMID 19299527)
